CD40 AND THE IMUNE RESPONSE TO PARASITIC INFECTIONS
CD40 AND THE IMUNE RESPONSE TO PARASITIC INFECTIONS. Carlos S. Subauste. Semin Immunol. ;21(5):273-282. PMC2758065, F4

L. major skews CD40 signaling. In response to CD40 stimulation of macrophages from BALB/c mice, L. major amastigotes promote ERK1/2 and IL-10 production. This pathway inhibits p38 MAPK activation, the expression of NOS2 and the production of IL-12.

Text mining of the figure suggests these Homo sapiens genes: IL12B, IL12A, IL10, CD40, MAPK1, MAPK3, NOS2
